Organism: Homo sapiens
Source: OmniPath curated transcription factor targets

Targets, with the resources that list them (1):
- PTEN (phosphatase and tensin homolog): CollecTRI, SIGNOR; PMID 31374292

Transcription factor: KDM5A (lysine demethylase 5A)
